N-formylglutamate deformylase
EC 3.5.1.68
Class: Hydrolases > Acting on carbon-nitrogen bonds, other than peptide bonds > In linear amides
Systematic name: N-formyl-L-glutamate amidohydrolase
Also called: beta-citryl-L-glutamate hydrolase; formylglutamate deformylase; N-formylglutamate hydrolase; beta-citrylglutamate amidase; beta-citryl-L-glutamate amidohydrolase; beta-citryl-L-glutamate amidase; beta-citryl-L-glutamate-hydrolyzing enzyme

[Reaction]
N-formyl-L-glutamate + H2O = formate + L-glutamate

[Reactions in KEGG]
N-Formyl-L-glutamate + H2O <=> Formate + L-Glutamate (R00525)

[Substrates]
N-formyl-L-glutamate; H2O

[Products]
formate; L-glutamate

[Pathways]
Histidine metabolism (map00340)
Glyoxylate and dicarboxylate metabolism (map00630)
Metabolic pathways (map01100)

[Comment]
The animal enzyme also acts on beta-citryl-L-glutamate and beta-citryl-L-glutamine.

[Orthologs]
N-formylglutamate deformylase (hutG, K01458)

[History]
EC 3.5.1.68 created 1989

[References]
Hu L et al. Purification and properties of formylglutamate amidohydrolase from Pseudomonas putida. J Bacteriol 169:4696-702 (1987) PMID:3308850
Miyake M et al. A beta-citryl-L-glutamate-hydrolysing enzyme in rat testes. Biochim Biophys Acta 760:206-14 (1983) PMID:6414521
